# The Conical Gold Nanotube (CGNT) Family (TC 1.D.119)

Transporter Classification Database family. Class 1: Channels/Pores; subclass 1.D: Non-Ribosomally Synthesized Channels.

The Conical Gold Nanotube (CGNT) Family Siwy et al. 2004 have described a synthetic membrane that contains a single conical gold nanotube. The advantage of this membrane pore mimic is that the surface charge and chemistry of the nanotube wall can be varied by judicious choice of electrolyte or by thiol chemisorption. This has allowed construction of conical Au nanotubes that rectify the ion current and allow definition of the mechanism of this function.